7-methylbenzo(a)pyrene
Homo sapiens, Comparative Toxicogenomics Database, MeSH C032121

7-methylbenzo(a)pyrene affects the activity of protein:
- TP53 (PMID 35435491)

7-methylbenzo(a)pyrene metabolite affects the activity of protein:
- TP53 (PMID 35435491)
